Caption: Pathophysiology of Chronic Inflammatory and Autoimmune Diseases [36]. Shared immune pathways are driven by interleukin-mediated signalling, especially IL-1 and IL-6, which amplify inflammatory responses and recruit immune cells. These cytokines sustain chronic tissue inflammation through positive feedback loops and downstream pathways such as JAK-STAT, contributing to both autoimmune and chronic inflammatory disease processes
Paper: A Focused Comparative Review of Innovative Therapeutics Across Autoimmune and Chronic Inflammatory Diseases. Harisa Hibić Kaknjašević, et al. Life (Basel). 2026 May;16(5). PMC13209018, F1
Pathway figure: Pathophysiology of Chronic Inflammatory and Autoimmune Diseases [36]
